Scn11a mouse PMID:32817686
GO-CAM causal activity model. Organism: Mus musculus.
Gene products: Scn11a

Activities:
1. activity of Scn11a [mutant phenotype: PMID 32817686]
   part of: sensory perception of itch [PMID 32817686]
2. activity of Scn11a [mutant phenotype: PMID 32817686]
   part of: calcitonin gene-related peptide receptor signaling pathway [PMID 32817686]
3. activity of Scn11a [mutant phenotype: PMID 32817686]
   part of: inflammatory response [PMID 32817686]
4. activity of Scn11a [mutant phenotype: PMID 32817686]
   part of: skeletal muscle organ development [PMID 32817686]
5. activity of Scn11a [mutant phenotype: PMID 32817686]
   part of: small intestine smooth muscle contraction [PMID 32817686]